ACSM5 (acyl-CoA synthetase medium-chain family member 5)
Signalling relations curated in SPIKE. Organism: Homo sapiens.

Upstream: ATR regulates (effect not stated) ACSM5 by phosphorylation. Stokes et al (Comb Lab) [Stokes 2007, PMID 18077418]